Caption: Main upper degradation pathways of ferulic acid, p-coumaric acid, and benzoates in Pseudomonas putida KT2440. The six model compounds used in this study are indicated in bold; names of the enzymes involved in each step of the pathway are shown in boxes. Fcs feruloyl-CoA synthase, Ech enoyl-CoA hydratase/lyase, Vdh vanillin dehydrogenase, PobA 4-hydroxybenzoate hydroxylase, VanAB vanillate O-demethylase complex, BenABC benzoate dioxygenase complex, BenD 1,6-dihydroxycyclohexa-2,4-diene-1-carboxylate dehydrogenase. Metabolic nodes that can undergo ring cleavage are shown in dashed boxes
Paper: Conversion of lignin model compounds by Pseudomonas putida KT2440 and isolates from compost. Krithika Ravi, et al. Appl Microbiol Biotechnol. 2017;101(12):5059-5070. PMC5486835, F7
Pathway figure: Main upper degradation pathways of ferulic acid, p-coumaric acid, and benzoates in Pseudomonas putida KT2440
